Relations of Homo sapiens MIR944 in Comparative Toxicogenomics Database, through Pathway Commons

MIR944 is affected by chromium(6+) [PMID 35101437]; paraquat [PMID 25314302]; sodium arsenite [PMID 34032870].